# TGFB1 (transforming growth factor beta 1) (part 5 of 8)

Organism: Homo sapiens
Source: CollecTRI2
Regulator class: candidate transcription cofactor
Content: signed links from curated resources and from text mining of abstracts (ExTRI2); counts in brackets are statements of an increase or a decrease

Activated targets, continued:
- SCX: ExTRI2 (14 up, 0 down); PMID 33288795, 28586631, 24157418, 22190307, 32836056, 27324126, 21600772, 9712145 and 7 more
- SDC1: ExTRI2 (14 up, 2 down); PMID 7556568, 11850808, 12200971, 16807246, 32897364, 11023673, 7544118, 27434331 and 5 more
- SDC2: ExTRI2 (10 up, 2 down); PMID 18583708, 31938308, 22900087, 35052866, 11169984, 11023673, 12200971, 19288017 and 4 more
- SDC4: ExTRI2 (4 up, 3 down); PMID 28955801, 32897364, 25491150, 37935976, 25063530, 16807246, 29101181
- SDCBP: ExTRI2 (2 up, 0 down); PMID 33637682
- SEC13 (SEC13 homolog, nuclear pore and COPII component): ExTRI2; PMID 10767578
- SEC14L4: ExTRI2 (5 up, 0 down); PMID 16872693
- SEC31A: ExTRI2; PMID 35285061
- SELPLG: ExTRI2 (3 up, 2 down); PMID 10469228, 12780689, 12667678, 7169583, 11012755, 15093560
- SEMA3A: ExTRI2 (5 up, 0 down); PMID 15604101, 26323572, 17951031, 35775491, 21865583
- SEMA3C (semaphorin 3C): ExTRI2 (3 up, 0 down); PMID 28804523, 31649890
- SEMA3G: ExTRI2; PMID 36882799
- SEMA4C: ExTRI2 (3 up, 0 down); PMID 20959347, 24142719
- SEMA7A: ExTRI2 (10 up, 1 down); PMID 21524887, 28786275, 20645410, 17485510, 22875994, 23220917, 23850082, 24333536 and 1 more
- SENP1: ExTRI2 (2 up, 0 down); PMID 37369969, 29128362
- SERPINA1: ExTRI2 (8 up, 0 down); PMID 34458299, 9533938, 1689487, 25900303, 2174406
- SERPINA3: ExTRI2 (4 up, 0 down); PMID 1689487, 1726035, 15622520
- SERPINB2: ExTRI2 (6 up, 3 down); PMID 28883483, 30899078, 12398812, 1389210, 8228215, 7923681, 11431430, 11546783 and 3 more
- SERPINB5: ExTRI2 (11 up, 2 down); PMID 35884930, 17204482, 28521467, 18291368
- SERPINE1: ExTRI2, GOA (882 up, 29 down); PMID 21984612, 24252651, 17671970, 33058867, 15591224, 16115939, 21042829, 31731490 and 673 more
- SERPINE2 (serpin family E member 2): ExTRI2 (49 up, 1 down); PMID 25708985, 18367662, 25600523, 20535627, 11786959, 15622520, 23814118, 10209301 and 14 more
- SERPINF1: ExTRI2 (4 up, 1 down); PMID 15117744, 29259049, 26921338
- SERPINH1: ExTRI2 (43 up, 2 down); PMID 31664133, 15004023, 9514883, 12657600, 22813343, 9588174, 11472735, 11994473 and 22 more
- SERPINI1: ExTRI2; PMID 18796535
- SESN2: ExTRI2 (3 up, 1 down); PMID 37918625, 30909713, 34765085, 30522100
- SETD7: ExTRI2 (4 up, 0 down); PMID 26045091, 26492974, 29723250
- SFN: ExTRI2 (3 up, 0 down); PMID 23375543
- SFRP4: ExTRI2; PMID 34945116
- SFTPD: ExTRI2; PMID 29621540
- SGK1: ExTRI2 (14 up, 1 down); PMID 34826606, 25849886, 37662889, 24043696, 23933686, 15721303, 37343898, 17170520 and 6 more
- SGPL1: ExTRI2 (3 up, 0 down); PMID 26286721, 25446881, 29940125
- SH3BGRL2: ExTRI2; PMID 32368399
- SHCBP1: ExTRI2; PMID 29020987
- SHH: ExTRI2 (25 up, 2 down); PMID 36230980, 21039988, 23922933, 35365450, 19888897, 31668971, 25728352, 21249152 and 12 more
- SHMT2: ExTRI2; PMID 27836973
- SHROOM3: ExTRI2; PMID 25437874
- SIGLEC1: ExTRI2 (4 up, 1 down); PMID 27174787, 25354152, 22526486
- SIGLEC15: ExTRI2 (2 up, 0 down); PMID 36614238
- SIK1: ExTRI2 (4 up, 1 down); PMID 10220500, 22378783, 29464029, 18725536
- SIRT2: ExTRI2 (2 up, 0 down); PMID 34925016, 29614506
- SIRT6: ExTRI2 (8 up, 0 down); PMID 24495875, 25683165, 32143002, 30230565, 35506565, 21224216
- SIX1: ExTRI2 (7 up, 0 down); PMID 33631753, 32065213, 31955160, 35458126, 19726885, 30362537, 33495833
- SKP2: ExTRI2 (5 up, 3 down); PMID 23792459, 14676846, 27488450, 22344541, 17283060
- SLC12A2: ExTRI2 (2 up, 0 down); PMID 27586142, 32211242
- SLC12A5: ExTRI2 (2 up, 2 down); PMID 36497119, 36691035
- SLC16A1: ExTRI2 (2 up, 0 down); PMID 31900520, 28365151
- SLC16A3: ExTRI2 (3 up, 0 down); PMID 35561786, 37497753
- SLC1A2: ExTRI2 (3 up, 1 down); PMID 24290447, 32439533, 23536313
- SLC1A3: ExTRI2 (3 up, 2 down); PMID 24290447, 32439533, 23536313
- SLC20A1: ExTRI2, SIGNOR (4 up, 0 down); PMID 20930330, 10830313
- SLC22A3: ExTRI2; PMID 35031480
- SLC24A1: ExTRI2 (3 up, 0 down); PMID 28813704
- SLC24A2: ExTRI2 (2 up, 0 down); PMID 28813704
- SLC24A5: ExTRI2 (2 up, 0 down); PMID 28813704
- SLC25A14: ExTRI2; PMID 31488543
- SLC25A37: ExTRI2; PMID 19187226
- SLC25A4 (solute carrier family 25 member 4): ExTRI2 (3 up, 0 down); PMID 12781988, 14720305
- SLC26A2: ExTRI2; PMID 9370300
- SLC28A2: ExTRI2 (3 up, 0 down); PMID 17013559, 32014254
- SLC2A1: ExTRI2 (38 up, 2 down); PMID 12771048, 10570081, 34790014, 11721442, 11715528, 1917944, 11775867, 27480571 and 19 more
- SLC2A3: ExTRI2 (3 up, 0 down); PMID 36009381, 32012400
- SLC31A1: ExTRI2; PMID 32235836
- SLC38A2: ExTRI2 (5 up, 0 down); PMID 11716780, 15288886
- SLC39A14: ExTRI2; PMID 29875463
- SLC39A4: ExTRI2; PMID 23013362
- SLC39A8: ExTRI2 (2 up, 0 down); PMID 35008873
- SLC3A1: ExTRI2; PMID 11222476
- SLC4A2: ExTRI2; PMID 29540861, 27543333
- SLC4A7: ExTRI2 (2 up, 0 down); PMID 32457840
- SLC51B: ExTRI2 (2 up, 0 down); PMID 23034213
- SLC5A1: ExTRI2 (6 up, 1 down); PMID 15577265, 12082088, 14654227, 32236143
- SLC7A1: ExTRI2 (4 up, 0 down); PMID 32980687, 17427197, 11222476
- SLC7A11 (solute carrier family 7 member 11): ExTRI2 (3 up, 6 down); PMID 33991158, 32471991, 33351681, 37765018, 33012723, 34326372
- SLC7A5: ExTRI2 (2 up, 0 down); PMID 28626091, 28970582
- SLC8A1: ExTRI2 (6 up, 0 down); PMID 28813704, 29500176, 27441368
- SLC9A1 (solute carrier family 9 member A1): ExTRI2 (2 up, 0 down); PMID 32457840
- SLC9C1: ExTRI2; PMID 9607190
- SLTM: ExTRI2 (4 up, 1 down); PMID 30004628, 35685460, 24324260, 36211385, 23983427
- SMAD1: ExTRI2 (14 up, 4 down); PMID 20955695, 12791600, 32059163, 9989785, 10208426, 17455258, 15470494, 32329821 and 16 more
- SMAD2: ExTRI2, GOA (260 up, 10 down); PMID 24604887, 25279146, 26169124, 9275050, 20944123, 19374154, 18506886, 12923327 and 323 more
- SMAD3: ExTRI2 (418 up, 50 down); PMID 16772929, 23588932, 24650126, 12051713, 10504488, 19374154, 16709228, 27060571 and 528 more
- SMAD4: ExTRI2 (119 up, 22 down); PMID 25295107, 29913155, 20944123, 12923327, 33837645, 30881114, 26988989, 11325521 and 206 more
- SMAD5: ExTRI2 (10 up, 3 down); PMID 18794361, 35794983, 33907541, 32918760, 10677256, 16243555, 22045186, 22013049 and 9 more
- SMAD6: ExTRI2 (18 up, 10 down); PMID 34449013, 21295571, 21625455, 9712726, 16185530, 12833174, 30899078, 29575577 and 20 more
- SMAD7: ExTRI2 (216 up, 176 down); PMID 22641218, 19374154, 16837618, 11172340, 22656308, 16714330, 22858168, 16571110 and 366 more
- SMAD9: ExTRI2 (2 up, 0 down); PMID 30899078, 35794983, 26655928, 30098265, 35886863
- SMARCA4: ExTRI2 (2 up, 0 down); PMID 37726857, 31154107, 34901024
- SMN1: ExTRI2 (7 up, 1 down); PMID 20423729, 30177722, 22829926, 11555647, 29454902, 17889631, 21968304, 11238185 and 1 more
- SMOC2: ExTRI2 (3 up, 0 down); PMID 34876240, 30021376, 33835671
- SMPD3: ExTRI2; PMID 21480330
- SMTN: ExTRI2 (3 up, 0 down); PMID 22886954, 20398328, 18485473, 11251536
- SMURF1: ExTRI2 (7 up, 4 down); PMID 37348673, 28322449, 32059163, 33371439, 29652528, 16164206, 17978583, 25970290 and 1 more
- SMURF2: ExTRI2 (17 up, 5 down); PMID 15862290, 22378783, 15571627, 30696809, 18353873, 25885904, 22624557, 26743567 and 12 more
- SMYD2: ExTRI2 (2 up, 0 down); PMID 35759739
- SMYD3: ExTRI2; PMID 34621667
- SNAI1: ExTRI2, GOA (411 up, 22 down); PMID 26451614, 26235880, 36230768, 22905131, 33107637, 28629532, 24831012, 21832980 and 369 more
- SNAI2 (snail family transcriptional repressor 2): ExTRI2 (169 up, 11 down); PMID 22905131, 36700051, 24831012, 20930144, 22203039, 33802627, 33780024, 30561520 and 154 more
- SNCG: ExTRI2 (4 up, 0 down); PMID 29795373
- SND1: ExTRI2; PMID 25596283
- SNHG11: ExTRI2; PMID 34261825
- SNHG16: ExTRI2 (3 up, 0 down); PMID 32207096, 33549106
- SNHG17: ExTRI2 (2 up, 0 down); PMID 34714590
- SNHG3: ExTRI2; PMID 31602642
- SNX6: ExTRI2; PMID 30307473
- SNX9: ExTRI2 (2 up, 0 down); PMID 33049375
- SOAT1: ExTRI2 (4 up, 0 down); PMID 15219857
- SOCS2 (suppressor of cytokine signaling 2): ExTRI2; PMID 25827682
- SOCS3: ExTRI2 (18 up, 12 down); PMID 19535626, 17920684, 12646633, 29108200, 31054955, 13679037, 20181800, 23375208 and 10 more
- SOCS6: ExTRI2; PMID 25827682
- SOD1: ExTRI2 (2 up, 0 down); PMID 20219718, 11260395, 24205081, 9040042
- SORBS1 (sorbin and SH3 domain containing 1): ExTRI2; PMID 17487264
- SORCS2: ExTRI2; PMID 31898841
- SORT1 (sortilin 1): ExTRI2; PMID 29259937
- SOST (sclerostin): ExTRI2 (11 up, 4 down); PMID 22155511, 25870205, 23308287, 26826396, 26361013, 27966788, 33159018, 28229177 and 5 more
- SOSTDC1 (sclerostin domain containing 1): ExTRI2 (2 up, 0 down); PMID 28990102, 22525429
- SOX1: ExTRI2; PMID 24923762
- SOX11: ExTRI2; PMID 36584910
- SOX17: ExTRI2 (3 up, 0 down); PMID 26891705, 26586995, 35104045
- SOX2: ExTRI2 (23 up, 5 down); PMID 27105574, 26372456, 19896441, 29274061, 35905726, 32816907, 34021738, 29995950 and 23 more
- SOX4: ExTRI2 (24 up, 3 down); PMID 32586280, 35933032, 18401765, 38171389, 20419098, 30475081, 23301048, 22751141 and 17 more
- SOX5: ExTRI2; PMID 29123266
- SOX6: ExTRI2 (2 up, 0 down); PMID 34461493
- SOX9: ExTRI2, GOA (77 up, 10 down); PMID 26634652, 32565972, 29245941, 29158184, 30603510, 20157375, 18684439, 26599628 and 64 more
- SP3: ExTRI2; PMID 12186868
- SP4: ExTRI2; PMID 24249224
- SP7: ExTRI2 (6 up, 2 down); PMID 27180803, 31591384, 26309789, 20855508, 26801561, 37362901, 32581832, 28377507 and 2 more
- SPARC: ExTRI2 (59 up, 3 down); PMID 9855240, 37158892, 15641096, 1709099, 8263022, 11597027, 9428806, 3162238 and 39 more
- SPATA12: ExTRI2; PMID 22981541
- SPHK1: ExTRI2 (53 up, 0 down); PMID 26157579, 26912347, 19228708, 30317247, 30430898, 23315259, 28733250, 34031187 and 25 more
- SPHK2 (sphingosine kinase 2): ExTRI2 (2 up, 0 down); PMID 30251698, 18983913
- SPI1: ExTRI2 (3 up, 1 down); PMID 22180613, 30400697, 27858144, 16223775, 29391143, 10807762, 31264370
- SPOCK1: ExTRI2 (6 up, 0 down); PMID 24134845, 34326372, 27626636, 28486750, 32547193
- SPOP: ExTRI2 (2 up, 2 down); PMID 32364525, 37442135
- SPP1: ExTRI2 (69 up, 21 down); PMID 17359969, 25465469, 8612541, 25394514, 16103732, 23225569, 1802105, 2133741 and 60 more
- SPP2: ExTRI2; PMID 25900303
- SPRED1: ExTRI2 (2 up, 0 down); PMID 19319531
- SPRR2B: ExTRI2; PMID 29581288
- SPTAN1: ExTRI2; PMID 10438500
- SQSTM1: ExTRI2 (2 up, 2 down); PMID 10458914, 19188864, 34000385
- SRA1: ExTRI2 (2 up, 0 down); PMID 34685582, 31038242
- SRC: ExTRI2 (33 up, 7 down); PMID 37439249, 25585026, 26461366, 25163517, 34827680, 17135298, 15777850, 30648319 and 13 more
- SREBF1: ExTRI2 (5 up, 1 down); PMID 25348957, 29108200, 32256356, 23850470, 23996730
- SREBF2: ExTRI2 (3 up, 0 down); PMID 30442980, 35508610, 22662110, 25880168
- SRF: ExTRI2 (21 up, 0 down); PMID 18035064, 15217807, 31547873, 34031187, 21074289, 15591224, 24802754, 19151320 and 8 more
- SRGN: ExTRI2 (2 up, 0 down); PMID 35494005
- SRPK1: ExTRI2; PMID 26099172
- SRPX2: ExTRI2; PMID 12719626, 34093874
- SRSF3: ExTRI2 (3 up, 0 down); PMID 22541002, 32999004
- SRSF5: ExTRI2; PMID 32999004
- SRSF6: ExTRI2; PMID 33905374
- SRY: ExTRI2; PMID 27357811
- ST14: ExTRI2 (4 up, 0 down); PMID 26599507, 25245289
- ST3GAL1: ExTRI2 (2 up, 0 down); PMID 30375371, 26547933, 30252131
- ST3GAL5: ExTRI2 (4 up, 0 down); PMID 23050851, 15063777, 32732288
- ST6GAL1: ExTRI2 (3 up, 0 down); PMID 38035043, 25344606
- STAMBP (STAM binding protein): ExTRI2; PMID 10816660
- STAT3: ExTRI2 (22 up, 8 down); PMID 37286538, 28737766, 28871329, 30118844, 15485627, 15655344, 17623780, 26021267 and 23 more
- STC1: ExTRI2; PMID 34326372, 25373521
- STC2: ExTRI2; PMID 26762409
- STIM1: ExTRI2 (2 up, 2 down); PMID 27441368, 26919241, 23452113
- STK16: ExTRI2; PMID 10947953
- STMN1: ExTRI2; PMID 11572331, 8759731
- STOML2: ExTRI2 (2 up, 0 down); PMID 24190591
- STRAP: ExTRI2; PMID 36581319
- STT3A: ExTRI2; PMID 35311117
- STX2: ExTRI2; PMID 28209294
- SULF1: ExTRI2 (4 up, 0 down); PMID 18503048, 23418199, 32034099
- SULF2: ExTRI2 (5 up, 0 down); PMID 24878958, 23418199, 31499680, 34808537
- SULT2A1: ExTRI2 (3 up, 0 down); PMID 31911623, 31397957
- SUV39H1: ExTRI2; PMID 36276465
- SVEP1: ExTRI2; PMID 31570272
- SYNCRIP: ExTRI2; PMID 35055098
- SYP (synaptophysin): ExTRI2 (3 up, 0 down); PMID 14687548, 23257117
- TAB3: ExTRI2 (2 up, 0 down); PMID 30365083, 30053527
- TAC1: ExTRI2 (4 up, 1 down); PMID 18505813, 22906243, 11323107
- TACC3: ExTRI2; PMID 30489086
- TACSTD2: ExTRI2 (4 up, 0 down); PMID 21677668, 30632714
- TAF4B: ExTRI2; PMID 19959467
- TAGLN: ExTRI2, SIGNOR (88 up, 4 down); PMID 20846954, 15591224, 15588508, 14654367, 24464808, 18245174, 21421289, 10954723 and 60 more
- TBR1: ExTRI2; PMID 28983846
- TBX1: ExTRI2 (9 up, 0 down); PMID 23783250, 25433496, 31625918, 24817956, 8119120, 26586995
- TBX3: ExTRI2 (6 up, 0 down); PMID 35856500, 25158279, 24025717, 31757421, 25371204, 25887381
- TCF4: ExTRI2 (4 up, 0 down); PMID 33847014, 20093419, 32434871, 35897813
- TCF7L2: ExTRI2 (3 up, 4 down); PMID 32434871, 20803090, 27742678
- TDO2: ExTRI2; PMID 37397828
- TDRG1: ExTRI2; PMID 34775426
- TEK: ExTRI2 (2 up, 1 down); PMID 37057119, 22203053, 24966004
- TEX14: ExTRI2; PMID 36125095
- TF: ExTRI2 (3 up, 0 down); PMID 11835825, 33593348, 2725526
- TFAP2E: ExTRI2; PMID 24294400
- TFAP4: ExTRI2, SIGNOR (2 up, 4 down); PMID 21228219, 25266805
- TFF2: ExTRI2 (2 up, 0 down); PMID 1378411
- TG: ExTRI2 (3 up, 0 down); PMID 9389545, 17495424, 20335535, 32281047
- TGFB1I1: ExTRI2 (39 up, 0 down); PMID 21984848, 26405299, 17299801, 24831009, 35992379, 22529104, 32442272, 17671518 and 17 more
- TGFB2: ExTRI2 (47 up, 10 down); PMID 1389225, 12772773, 12546137, 25084773, 21087804, 33640015, 12411310, 33369638 and 49 more
- TGFB3: ExTRI2 (17 up, 8 down); PMID 23438076, 16891311, 8528505, 7842167, 20048602, 6551725, 30511964, 19912947 and 21 more
- TGFBI: ExTRI2 (157 up, 2 down); PMID 12577311, 20419098, 27564721, 26258650, 26631499, 22341602, 26553048, 12971413 and 107 more
- TGFBR1 (transforming growth factor beta receptor 1): ExTRI2, GOA (137 up, 8 down); PMID 28467929, 9516449, 26254549, 29669252, 27433174, 33148869, 29286129, 16806744 and 161 more
- TGFBR2: ExTRI2 (129 up, 22 down); PMID 9516449, 27433174, 29286129, 28195144, 28142299, 21726607, 11496185, 7807970 and 178 more
- TGFBR3: ExTRI2 (10 up, 7 down); PMID 12399463, 11169984, 8624260, 17656464, 8728286, 17723106, 20945375, 24658685 and 21 more
- TGFBRAP1: ExTRI2 (2 up, 0 down); PMID 22714950, 26682928
- TGM2: ExTRI2 (32 up, 2 down); PMID 24603819, 18353867, 9582307, 34014552, 12810961, 16044258, 17460246, 10892867 and 14 more
- THBS1: ExTRI2 (88 up, 5 down); PMID 26850833, 16624629, 26146544, 35339636, 12456654, 15855645, 17425807, 29100277 and 74 more
- THBS2: ExTRI2 (7 up, 0 down); PMID 34958892, 15347840, 21454305, 15905080, 38010940, 24304333
- THBS4: ExTRI2 (7 up, 0 down); PMID 28481870, 35635083, 33320955, 33407730
- TIAM1: ExTRI2 (4 up, 0 down); PMID 29067109, 28609201
- TIAM2: ExTRI2; PMID 30923343
- TIGAR: ExTRI2 (2 up, 0 down); PMID 37497753, 22815997
- TIMP1: ExTRI2 (227 up, 15 down); PMID 8129795, 25464362, 22073128, 1850251, 26631499, 17418380, 16961295, 30317247 and 189 more
- TIMP2: ExTRI2 (34 up, 6 down); PMID 20718757, 22260435, 16728425, 14761603, 16995990, 9009143, 30899395, 18060646 and 31 more
- TIMP3: ExTRI2 (82 up, 9 down); PMID 23468994, 18471442, 32038242, 15203191, 16908447, 8985117, 14726474, 15468069 and 35 more
- TIMP4: ExTRI2 (6 up, 2 down); PMID 25971370, 17873896, 22216069, 31365537
- TLN1: ExTRI2; PMID 30165361
- TLR10: ExTRI2 (2 up, 0 down); PMID 24959869, 34903500
- TLR2: ExTRI2 (6 up, 9 down); PMID 29350829, 15039464, 16754688, 17290304, 36334346, 15146415
- TLR3: ExTRI2 (2 up, 0 down); PMID 21223583, 24383923, 36849929
- TLR5: ExTRI2 (2 up, 1 down); PMID 37433685, 24959869
- TLX2: ExTRI2; PMID 28813704, 9550720
- TM4SF5: ExTRI2 (7 up, 0 down); PMID 22177033, 22292774, 28458469
- TMEFF1: ExTRI2; PMID 31487395
- TMEFF2: ExTRI2 (2 up, 0 down); PMID 24327071, 16234815
- TMEM100: ExTRI2; PMID 25978032
- TMIGD2: ExTRI2; PMID 30713797
- TMOD2: ExTRI2; PMID 31488543
- TMPRSS11D: ExTRI2 (5 up, 0 down); PMID 17601799
- TMSB4Y: ExTRI2 (2 up, 0 down); PMID 29330296
- TNC: ExTRI2 (119 up, 0 down); PMID 9270431, 7673336, 21898349, 9391017, 7681854, 24116743, 16045544, 25445237 and 83 more
- TNFAIP6: ExTRI2 (7 up, 1 down); PMID 19808648, 38203646, 8630102, 36793862, 14726474, 27143355
- TNFAIP8 (TNF alpha induced protein 8): ExTRI2; PMID 34134766
- TNFRSF10D: ExTRI2 (2 up, 0 down); PMID 17867593, 16127431
- TNFRSF11B: ExTRI2 (23 up, 6 down); PMID 35060690, 11451955, 25518013, 18975335, 9837778, 25685846, 19395022, 20225238 and 18 more
- TNFRSF12A: ExTRI2 (6 up, 0 down); PMID 17100776, 26625141, 19344712, 26924336
- TNFRSF18 (TNF receptor superfamily member 18): ExTRI2; PMID 19539651
- TNFRSF19: ExTRI2; PMID 35610614
- TNFRSF1B (TNF receptor superfamily member 1B): ExTRI2 (3 up, 0 down); PMID 11672591, 18795974, 36707181, 25461397
- TNFSF10: ExTRI2 (12 up, 3 down); PMID 18644981, 22927667, 16226105, 16246418, 15962328, 30867058, 27756784, 29375381
- TNFSF11: ExTRI2 (25 up, 15 down); PMID 27279422, 35196318, 12011070, 11920576, 36111523, 25685846, 15065084, 21898536 and 21 more
- TNFSF13B: ExTRI2 (8 up, 0 down); PMID 18334541, 26431776, 25144744
- TNFSF14: ExTRI2; PMID 32118359
- TNFSF18: ExTRI2 (4 up, 0 down); PMID 22614805, 35379781
- TNFSF4: ExTRI2 (3 up, 0 down); PMID 17584577, 18718855
- TNMD: ExTRI2 (4 up, 0 down); PMID 28586631, 30307981, 27280798
- TNN: ExTRI2 (2 up, 0 down); PMID 25868708, 22028866
- TNNI3: ExTRI2; PMID 32952947
- TNS1: ExTRI2 (3 up, 0 down); PMID 28005397, 31831813
- TNS4 (tensin 4): ExTRI2 (2 up, 1 down); PMID 30648319, 23625726
- TP53: ExTRI2 (42 up, 16 down); PMID 11741524, 22621932, 23872073, 18206261, 9848725, 11094862, 10942587, 7734145 and 55 more
- TP53INP2 (tumor protein p53 inducible nuclear protein 2): ExTRI2; PMID 35763560
- TP63: ExTRI2 (6 up, 5 down); PMID 35480110, 17498688, 35227671, 21170261, 18813784, 36290742, 18937546, 32989231 and 3 more
- TPM1: ExTRI2; PMID 33332205
- TPSAB1: ExTRI2 (11 up, 0 down); PMID 16730810, 14527958, 22481124, 16872693, 16342142, 16750902
- TPSB2: ExTRI2 (4 up, 0 down); PMID 15451032
- TPT1: ExTRI2; PMID 28958626
- TRAF2: ExTRI2 (2 up, 0 down); PMID 26599511, 37604222
- TRAF3IP2: ExTRI2; PMID 12706892
- TRAF4: ExTRI2; PMID 29595452
- TRAF6: ExTRI2 (5 up, 0 down); PMID 22749815, 37933648, 32562135, 29245887, 25483191, 24096742
- TRAP1: ExTRI2; PMID 31128915, 30484106
- TREM1: ExTRI2 (5 up, 0 down); PMID 26738569, 26112417
- TREM2: ExTRI2; PMID 24311432, 37198381
- TRH: ExTRI2; PMID 25448845
- TRIB3 (tribbles pseudokinase 3): ExTRI2 (8 up, 0 down); PMID 30720074, 34375482, 21896644, 25603829
- TRIM2: ExTRI2; PMID 33760118
- TRIM25: ExTRI2; PMID 10425199
- TRIM26: ExTRI2 (2 up, 0 down); PMID 29203640
- TRIM28 (tripartite motif containing 28): ExTRI2 (2 up, 0 down); PMID 24983967, 36819574
- TRIM63: ExTRI2 (2 up, 2 down); PMID 26825874, 29140787, 22815045
- TRIO: ExTRI2; PMID 30923343
- TRIP10: ExTRI2 (5 up, 0 down); PMID 26287173, 22745576, 28848997, 34570775
- TRPC3: ExTRI2 (3 up, 0 down); PMID 32219126, 31871548
- TRPC4: ExTRI2 (2 up, 0 down); PMID 25647156, 26463992, 36594388
- TRPC6: ExTRI2 (15 up, 1 down); PMID 28039055, 36206825, 29500176, 23022034, 25015075, 21220918, 36594388, 25647156 and 3 more
- TRPM4: ExTRI2; PMID 33594499
- TRPM7: ExTRI2 (13 up, 0 down); PMID 30290314, 23934071, 20075334, 25150141, 29500887, 31739105, 20435134, 35864199
- TRPV1: ExTRI2 (6 up, 0 down); PMID 24305807, 23668392, 33661801
- TRPV3: ExTRI2 (2 up, 0 down); PMID 36714978
- TRPV4: ExTRI2 (12 up, 0 down); PMID 25600591, 28249987, 32555397, 23142541, 25013893, 32329036, 32274619, 28073835 and 1 more
- TSC22D1: ExTRI2 (24 up, 2 down); PMID 12767908, 9459148, 9210400, 10906776, 15379637, 15881652, 12468551, 21153129 and 18 more
- TSC22D3 (TSC22 domain family member 3): ExTRI2 (5 up, 0 down); PMID 19364672, 16293609, 25362183, 26752201, 17147695, 15642943
- TSC22D4: ExTRI2 (2 up, 0 down); PMID 19084601, 35714570
- TSG101: ExTRI2; PMID 32269736
- TSIX: ExTRI2 (2 up, 0 down); PMID 26566700
- TSPAN18: ExTRI2 (2 up, 0 down); PMID 28258189
- TSPAN2: ExTRI2; PMID 28258189
- TSPAN4: ExTRI2 (2 up, 0 down); PMID 36494806
- TSPYL2: ExTRI2 (5 up, 0 down); PMID 12619135, 11318608, 18381359, 19847393, 37391440, 24710090
- TTC3: ExTRI2 (2 up, 0 down); PMID 30696809
- TUBA1B: ExTRI2 (3 up, 0 down); PMID 8170537, 32495908
- TUBB2A: ExTRI2; PMID 32014254
- TUBB3: ExTRI2 (3 up, 0 down); PMID 22037456
- TUG1: ExTRI2 (4 up, 0 down); PMID 31988275, 28178615, 30911001, 32599321, 38019256
- TWIST1: ExTRI2 (91 up, 5 down); PMID 22905131, 34342121, 24831012, 36775967, 23623921, 31742430, 20930144, 22166980 and 84 more
- TWIST2: ExTRI2 (4 up, 0 down); PMID 26133118, 18211587, 28397045
- TWSG1: ExTRI2 (2 up, 0 down); PMID 17164348, 7958834
- TXN: ExTRI2 (3 up, 0 down); PMID 25300619, 26325518
- TXNDC15: ExTRI2; PMID 20219718
- TXNDC5: ExTRI2 (6 up, 0 down); PMID 34933915, 32848143, 29535165, 37716602
- TXNIP (thioredoxin interacting protein): ExTRI2 (6 up, 1 down); PMID 37689128, 24041652, 17675577, 12821938, 34061990
- TXNRD1: ExTRI2; PMID 18336470
- TYMP (thymidine phosphorylase): ExTRI2; PMID 9348223
- TYRO3: ExTRI2; PMID 36230987
- UBE3A: ExTRI2 (2 up, 1 down); PMID 28978036, 30154397, 31949242
- UCA1: ExTRI2 (16 up, 1 down); PMID 36001113, 30070319, 29774079, 32584608, 35332839, 30481751, 28075173, 30410864 and 3 more
- UCHL1: ExTRI2 (10 up, 0 down); PMID 27840994, 37256780, 20551269, 32606430, 21664439, 19214988
- UCK2: ExTRI2; PMID 36447138
- UGCG: ExTRI2; PMID 34516706
- UGDH: ExTRI2 (2 up, 1 down); PMID 12682078, 20717929
- UGT1A1 (UDP glucuronosyltransferase family 1 member A1): ExTRI2 (6 up, 0 down); PMID 35835217, 21690069, 8940242, 15084492, 9622270
- UHRF1: ExTRI2; PMID 36166308, 31515281
- UHRF2: ExTRI2; PMID 29909415
- ULK1: ExTRI2; PMID 34760883
- ULK2: ExTRI2; PMID 22079631
- UNC119: ExTRI2; PMID 30610799
- URGCP: ExTRI2 (4 up, 0 down); PMID 26657209
- USF2: ExTRI2 (3 up, 0 down); PMID 21921026, 33389821, 35255935
- USO1: ExTRI2; PMID 28529566, 12189134
- USP10: ExTRI2; PMID 37562219, 36248971
- USP13: ExTRI2; PMID 32434004
- USP15: ExTRI2; PMID 30608617
- USP26 (ubiquitin specific peptidase 26): ExTRI2; PMID 28381482
- USP27X: ExTRI2; PMID 30341066
- USP29: ExTRI2; PMID 32973332
- USP3: ExTRI2; PMID 31234902
- USP33: ExTRI2; PMID 37322017
- USP4: ExTRI2; PMID 36178578
- USP44: ExTRI2; PMID 32644293
- UTS2: ExTRI2 (2 up, 0 down); PMID 18796544, 27840897
- UTY (ubiquitously transcribed tetratricopeptide repeat containing, Y-linked): ExTRI2; PMID 31266808
- VAV1 (vav guanine nucleotide exchange factor 1): ExTRI2; PMID 27893715
- VCAN: ExTRI2 (42 up, 3 down); PMID 24127863, 2037600, 26849959, 25562163, 31777586, 11221884, 21908588, 21196756 and 29 more
- VCL: ExTRI2 (3 up, 0 down); PMID 9459171, 30328655, 12095506, 7615337
- VDR: ExTRI2 (28 up, 2 down); PMID 34208208, 31961707, 25394514, 10613355, 17471513, 7950503, 19721012, 18202761 and 17 more
- VEGFA (vascular endothelial growth factor A): ExTRI2 (503 up, 33 down); PMID 18023419, 14610327, 18952601, 32152452, 32250877, 11678207, 17312501, 19646811 and 285 more
- VEGFB: ExTRI2; PMID 28925397, 31461442
- VEGFC: ExTRI2 (30 up, 1 down); PMID 29995950, 22258325, 28772283, 23990681, 31409309, 28545716, 25142796, 31434958 and 8 more
- VGLL1 (vestigial like family member 1): ExTRI2; PMID 33069758
- VGLL3: ExTRI2; PMID 34679187
- VIM: ExTRI2, GOA (427 up, 37 down); PMID 26451614, 36230768, 27574697, 19372245, 17270292, 33050985, 25656033, 30684462 and 449 more
- VIP: ExTRI2 (5 up, 0 down); PMID 11192627, 11259431
- VTCN1: ExTRI2 (5 up, 0 down); PMID 27626488, 37019184
- VTN (vitronectin): ExTRI2 (6 up, 0 down); PMID 1712727, 36608640
- VTRNA2-1: ExTRI2 (3 up, 3 down); PMID 35685460, 29563500, 30568190
- WAS: ExTRI2; PMID 30214158
- WASF2: ExTRI2; PMID 30214158
- WASF3: ExTRI2 (3 up, 0 down); PMID 24197660
- WDR5: ExTRI2; PMID 31570196
- WDR72: ExTRI2 (3 up, 0 down); PMID 31336344, 30243146
- WFDC1: ExTRI2 (2 up, 0 down); PMID 14522910
- WIPF1: ExTRI2; PMID 27939884
- WNT1: ExTRI2 (6 up, 0 down); PMID 30188920, 26108893, 21832980, 35800011
- WNT11: ExTRI2 (5 up, 0 down); PMID 26912210, 22556418, 27422998, 26193266
- WNT2 (Wnt family member 2): ExTRI2 (5 up, 0 down); PMID 18789926, 26912210, 15040835, 29363326, 33300198
- WNT3: ExTRI2 (4 up, 0 down); PMID 28337662, 26349313
- WNT3A: ExTRI2 (3 up, 1 down); PMID 33243628, 15955531, 18724388, 25550793
- WNT4: ExTRI2 (8 up, 0 down); PMID 16772932, 26912210, 15040835, 32181934, 29363326, 31776823
- WNT5A: ExTRI2 (24 up, 0 down); PMID 24728340, 17898001, 27574697, 26912210, 15040835, 26538547, 19424602, 23045287 and 12 more
- WNT5B: ExTRI2 (7 up, 0 down); PMID 21980461, 26861993, 30166344, 26087010, 18401765, 36156078
- WNT7A: ExTRI2; PMID 15040835, 12893825
- WNT7B: ExTRI2 (3 up, 0 down); PMID 24334458
- WNT9A: ExTRI2; PMID 26912210
- WTAP: ExTRI2; PMID 32070750
- XBP1: ExTRI2 (4 up, 1 down); PMID 21852685, 26065400, 34625532, 28052118, 26599511
- XCL1: ExTRI2; PMID 9013979
- XIAP: ExTRI2 (17 up, 5 down); PMID 10534343, 18983820, 16157589, 33903093, 20712893, 23492187, 11005210, 28529566 and 11 more
- XIST: ExTRI2; PMID 35117240
- XPO4 (exportin 4): ExTRI2; PMID 34388518
- XYLT1: ExTRI2 (12 up, 0 down); PMID 27153775, 17635914, 22479506, 33096778, 23747722, 21895657, 33662666, 25480529 and 2 more
- YAP1 (Yes1 associated transcriptional regulator): ExTRI2 (34 up, 2 down); PMID 37030120, 16596258, 37024146, 30639476, 28739802, 37800725, 37261975, 37865088 and 26 more
- YBX1: ExTRI2 (8 up, 3 down); PMID 25645014, 19590238, 23775496, 11731270, 20713358, 29024700, 21606250, 26542797 and 2 more
- YIPF5: ExTRI2 (2 up, 0 down); PMID 15922870
- YY1: ExTRI2 (7 up, 0 down); PMID 30887707, 21169469, 31703732, 25775215, 34818994
- ZBTB33: ExTRI2 (2 up, 0 down); PMID 26999717
- ZC3H12A: ExTRI2; PMID 27913625
- ZEB1 (zinc finger E-box binding homeobox 1): ExTRI2 (83 up, 5 down); PMID 22905131, 17615296, 29449309, 31387171, 30561520, 22037216, 25264103, 32017082 and 85 more
- ZEB2: ExTRI2 (41 up, 8 down); PMID 17615296, 28736185, 35264459, 31387171, 25264103, 22037216, 19424592, 27563817 and 36 more
- ZFAS1: ExTRI2; PMID 32453709
- ZFP36 (ZFP36 zinc finger CCCH-type): ExTRI2 (9 up, 1 down); PMID 12754205, 21507959, 24190969, 25832634, 37756334
- ZFP36L1: ExTRI2; PMID 20069132
- ZHX2: ExTRI2; PMID 15548370
- ZNF148: ExTRI2; PMID 12622418
- ZNF281: ExTRI2; PMID 36142169
- ZNF354C: ExTRI2; PMID 15323353
- ZNF365: ExTRI2; PMID 36139424
- ZNF512B: ExTRI2; PMID 23168171
- ZNF532: ExTRI2; PMID 31283671
- ZNF580: ExTRI2 (2 up, 2 down); PMID 24771066, 28259939, 29931944
- ZYX: ExTRI2 (3 up, 1 down); PMID 19439447, 22778267, 30899443, 24036928, 30328655

Repressed targets (1090):
- AASS: ExTRI2; PMID 33023985
- ABCA3: ExTRI2 (0 up, 2 down); PMID 29621540, 25760538
- ABHD10 (abhydrolase domain containing 10, depalmitoylase): ExTRI2; PMID 37400491
